UDP-N-acetylglucosamine pyrophosphorylase (QRI1, UniProt P43123)

Organism: Saccharomyces cerevisiae S288C
EC: 2.7.7.23

Reactions catalysed:
N-Acetyl-glucosamine 1-phosphate + Uridine triphosphate + Hydrogen Ion => Uridine diphosphate-N-acetylglucosamine + Pyrophosphate